Organism: Arabidopsis thaliana
Source: PlantGSEA

Genes (16):
- PLDALPHA1 (phospholipase D alpha 1)
- PLDP1 (phospholipase D P1)
- PLDEPSILON (phospholipase D alpha 4)
- PLDGAMMA3 (phospholipase D gamma 3)
- CCT2 (phosphorylcholine cytidylyltransferase2)
- PLDALPHA2 (phospholipase D alpha 2)
- PLDDELTA (phospholipase D delta)
- PLDGAMMA2 (phospholipase D gamma 2)
- PLDBETA2 (phospholipase D beta 2)
- PLDBETA1 (phospholipase D beta 1)
- AAPT1 (aminoalcoholphosphotransferase 1)
- CCT1 (phosphorylcholine cytidylyltransferase)
- PLDGAMMA1 (phospholipase D gamma 1)
- PLDALPHA3 (phospholipase D alpha 3)
- PLDP2 (phospholipase D P2)
- AAPT2 (aminoalcoholphosphotransferase)

Gene set: CHOLINE_BIOSYNTHESIS_III
choline biosynthesis III
Collection: other
